polyphosphate phosphohydrolase
KEGG reaction R03042

## Equation
Polyphosphate(n) + H2O <=> Polyphosphate(n-1) + Orthophosphate

## Compounds
  H2O (C00001, H2O)
  Orthophosphate (C00009, H3PO4)
  Polyphosphate (C00404, H4P2O7(HPO3)n)

## Enzymes
  exopolyphosphatase (EC 3.6.1.11)

## Cross-references
  RHEA: 21531
